Text mining of the figure suggests these Homo sapiens genes: FOXP3, HLA-E, CD47, USP22, HIF1A, HDAC9, HDAC11, HDAC6, FGL2, DHFR, TRAC, B2M, CIITA, IL2RB, IL2RA, IFNG, MTOR, RUNX1, FAS, LRBA, BRD9, AHR
Text mining of the figure suggests these Mus musculus genes: ag, Foxp3, Cd47, Usp22, Il34, Hif1a, Hdac9, Hdac11, Hdac6, Fgl2, Dhfr, Trac, B2m, Ciita, ac, Il2ra, Ifng, Mtor, Acc, Runx1, Fas, Lrba, Brd9, Ahr, Hdac7, Sirt1

Caption: Summary of targets to generate Super-Treg. Foxp3 expression can be modulated at the epigenetic level. Demethylation of CpG dinucleotides at the FOXP3 locus by azacytidine or TET stabilizes FOXP3 expression, while remethylation at the upstream enhancer by IL-6 reduces FOXP3 expression (). Histone acetylation by HATs (p300, CBP) stabilizes FOXP3 expression by cooperating with key Treg transcription factors that act on the FOXP3 promoter, such as Runx1 and NFAT (). On the contrary, the histone HDAC SIRT-1 inhibits FOXP3 transcription and its deletion promotes Treg function (). Treg stability is also maintained in inflammatory environments by CBP and P300 interaction with the Foxp3 CNS2 region, through which CBP is able to regulate pCREB and P300 to regulate expression of GATA3 (, ). Histone deubiquitination by Usp22 and Atxn7l3 promotes FOXP3 expression, contrary to CHIP1 and DBC1. Chromatin remodeling by BRD9, a member of the SWI/SNF chromatin remodeling complex, positively regulates FOXP3 as BRD9 depletion reduces the binding of FOXP3 to its enhancers CNS2/CNS0, thereby reducing FOXP3 expression (). BRD9 also regulates a subset of FOXP3 target genes by promoting both FOXP3 binding at their regulatory element and increasing histone modifications. Knockdown of BRD9 thereby compromises FOXP3 expression and Treg function in vitro and in vivo (). Thus, BRD9 overexpression could be interesting in Treg. Transcription factor AHR can trigger the differentiation of Treg by the expression of FOXP3 when activated in response to dioxin, whereas carbazole induces Th17 cell development (). FOXP3 expression can also be regulated at the post translational level. Acetylation by p300 and CBP stabilizes FOXP3 protein, while deacetylation by CHIP1, DBC1, or HDAC7 induces degradation of the protein, which can be inhibited by HDAC inhibitors, Usp22 and Atxn7l3. Glycolysis can be privileged. HIF1α binds to the promoter of RORγt, resulting in expression of IL-17 which drives Th17 cell differentiation () and reducing Treg stability through the production of IFN‐γ (). HIF1α also increases glycolysis by upregulating GLUT1, and promotes FOXP3 ubiquitination. LKB1 and TCAIM () promoting glycolysis are promising candidates for consideration. CD39 participates in tolerance induction in kidney grafts () and the effector memory Treg subset mainly expressing CD39 is diminished in multiple sclerosis (). CD39 and CD73 transform ATP in adenosine acting through A2AR, which is limited by ATP uptake by P2X7. Function and migration can be controlled. Antigen specificity of Tregs can be modified by inserting genes encoding for an ectopic TCR or a chimeric antigen receptor preferentially in the TRAC locus. The control of rogue Super-Treg could include potent immunosuppressive drug regimens but they require hours to days for elimination. Recently, the small molecule tyrosine inhibitor dasatinib was shown to be a fast and potent inhibitor of CAR signaling in Tconv and may also be applicable to Treg platforms (). Allogeneic Tregs present advantages regarding production but allogeneic MHC molecules have to be KO and counterbalanced by HLA-E and CD47 (“do not eat me” molecules). The expression of cytokines known to be responsible for Treg function such as IL-10, TGFβ, IL-34, IL-35, and FGL-2 can be upregulated. Treg-mediated toxicity can be controlled by insertion of suicide genes, such as a truncated version of the epidermal growth factor receptor recognized by the mAb cetuximab (), or the peptide RQR8 combining epitopes recognized by the mAb rituximab () or by dimerization of Casp9 by the small molecule rimiducid (). Tregs can be tracked using deuterium and NIS. Proliferation and survival can be promoted. Folic acid is suggested to upregulate the anti-apoptotic proteins BCL-2 and BCL-xL via folic acid receptor 4 (FR4) in Treg (). Hence, increased expression of FR4 or enzymes of this pathway such as dihydrofolate reductase in Treg may preferentially preserve these cells. IL-2, IL-7, and IL-15 signals are important for survival and proliferation of Tregs. To make Treg independent of exogenous IL-2, they could be armed with their own IL-2 for self-supply. PD1 and CTLA-4 have both important roles for Treg function and survival and LRBA, in contrast to PIM, is important for CTLA-4 expression. Drug resistance could also be considered for promoting Treg survival.
Paper: Super-Treg: Toward a New Era of Adoptive Treg Therapy Enabled by Genetic Modifications. Leila Amini, et al. Front Immunol. 2020;11:611638. PMC7945682, F2
Pathway figure: Summary of targets to generate Super-Treg
